Complement in paroxysmal nocturnal hemoglobinuria: exploiting our current knowledge to improve the treatment landscape
Complement in paroxysmal nocturnal hemoglobinuria: exploiting our current knowledge to improve the treatment landscape. Dimitrios C Mastellos, et al. Expert Rev Hematol. ;7(5):583-598. PMC4383744, F2

(A) Simplified schematic overview of the complement cascade illustrating points of therapeutic intervention in paroxysmal nocturnal hemoglobinuria. i) At the level of C3: Cp40, the Cp40-based therapeutic AMY-101 and APL-1/2 block activation of C3 by any convertases, thereby abrogating generation of C3b (opsonization), amplification via formation of C3 convertases and downstream effector pathways. TT30 and mini-FH target C3 convertases and C3b, accelerating convertase decay and C3b degradation, thereby also inhibiting AP amplification. ii) At the C5 level: Eculizumab, Coversin and SOBI002 all bind to and inhibit cleavage of C5, thereby blocking terminal pathway activation and preventing formation of the MAC. (B) Benefits and limitations of complement-targeted therapeutic strategies for treating PNH. i) Complement modulation at the level of C3 prevents C3 deposition (opsonization) and all downstream effector functions, including lytic pathway activation and MAC-mediated intravascular hemolysis. On the other hand, complement inhibition at the level of C5, prevents MAC-mediated hemolysis (intravascular hemolysis) but allows C3 fragment opsonization to persist, possibly leading to C3-mediated extravascular hemolysis (via engulfment and immune clearance of C3-opsonized PNH erythrocytes by complement receptor bearing macrophages in the hepatosplenic system). AP: Alternative pathway; CP: Classical pathway; FB: Factor B; Fcn: Ficollin; FD: Factor D; FP: Properdin; LP: Lectin pathway; MAC: Membrane attack complex; MASP: Mannose-binding protein-associated serine protease; MBL: Mannose-binding lectin.

Text mining of the figure suggests these Homo sapiens genes: CP, C1S, C2, C3, CR2, CR1, C5, C9
